ING2 (Homo sapiens): relations recorded in Comparative Toxicogenomics Database
Pathway Commons computed the links between genes from records about chemicals. Many just mean that two genes share a chemical or a treatment in the cited papers.

ING2 has its expression controlled by INS [PMID 28628672].
ING2 has its state changed by OGA.
ING2 is affected by 3-isobutyl-1-methyl-7H-xanthine [PMID 28628672]; Lactic Acid [PMID 30851411]; Vincristine [PMID 23649840]; all-trans-retinoic acid [PMID 33167477]; bisphenol A [PMID 28628672]; cobalt dichloride [PMID 19376846]; copper(II) sulfate [PMID 19549813]; cyclosporin A [PMID 25562108]; dexamethasone [PMID 28628672]; dicrotophos [PMID 28302478]; diethylstilbestrol [PMID 36621641]; enzyme inhibitor [PMID 23301498]; formaldehyde [PMID 20655997]; indometacin [PMID 28628672]; ketoconazole [PMID 36621641]; paracetamol [PMID 21420995, 33387578]; temozolomide [PMID 31758290]; urethane [PMID 28818685]; valproic acid [PMID 29154799].